Relations between molecules in a Homo sapiens pathway from PathBank.
These relations were computed from reaction records, so a cited paper may support only one of the underlying steps.

- AADAT catalyses a step that precedes the step catalysed by AASS; DHTKD1 [PMID 2188967, 9727038, 11752427, 12126930, 15946682, 18056995 and 2 more]; DLD, DLST [PMID 2188967, 9727038, 11752427, 12126930, 15946682, 18056995 and 1 more].
- AASS catalyses a step that precedes the step catalysed by AADAT; ALDH7A1 [PMID 235294, 1169916, 6434529, 10775527, 16491085, 19885858].
- ACAT1 catalyses a step that precedes the step catalysed by ACAT2 [PMID 5725512, 15733928, 17371050]; DHTKD1 [PMID 2188967, 9727038, 11752427, 15946682, 17371050, 20167786 and 2 more]; DLD [PMID 676035, 1429740, 1542694, 2188967, 2365818, 2914958 and 19 more]; DLST [PMID 676035, 1542694, 2188967, 8076640, 9727038, 11752427 and 5 more].
- ACAT2 catalyses a step that precedes the step catalysed by ACAT1 [PMID 5725512, 15733928, 17371050]; DHTKD1 [PMID 15733928, 23141293]; DLD [PMID 2365818, 3718468, 9621512, 15733928]; DLST.
- ALDH7A1 catalyses a step that precedes the step catalysed by AADAT [PMID 12126930, 16491085, 18056995, 18056996, 19885858].
- DHTKD1 catalyses a step that precedes the step catalysed by GCDH [PMID 2188967, 9727038, 11705404, 11752427, 15274622, 15946682 and 2 more].
- DLD catalyses a step that precedes the step catalysed by ACAT1 [PMID 676035, 3174635, 9045657, 12372595, 16049940, 16436377 and 2 more]; ACAT2; GCDH [PMID 2188967, 9727038, 11752427, 15274622, 15946682, 18775954].
- DLST catalyses a step that precedes the step catalysed by GCDH [PMID 2188967, 9727038, 11752427, 15274622, 15946682, 18775954].
- ECHS1 catalyses a step that precedes the step catalysed by HADH [PMID 1121275, 2817332, 4452359, 6137188, 7558027, 7567999 and 27 more]; HSD17B10 [PMID 1121275, 4452359, 6137188, 7558027, 7567999, 7649996 and 26 more].
- GCDH catalyses a step that precedes the step catalysed by ECHS1 [PMID 7558027, 9073515, 11705404].
- HADH catalyses a step that precedes the step catalysed by ACAT1 [PMID 676035, 3709573, 8687463, 10231530, 17143551, 17143552 and 2 more]; ACAT2; HSD17B10 [PMID 4452359, 6137188, 7567999, 7834997, 8962082, 11750882].
- HSD17B10 catalyses a step that precedes the step catalysed by ACAT1 [PMID 676035, 5725512, 12696021, 12872843, 15342248, 17143551 and 2 more]; ACAT2 [PMID 12696021]; HADH [PMID 4452359, 6137188, 7567999, 7834997, 8962082, 11750882].
- SLC25A2 catalyses a step that precedes the step catalysed by AASS.
- SLC7A2 catalyses a step that precedes the step catalysed by SLC25A2 [PMID 1348489, 7534987, 8954799, 11342143, 11414754, 11591158 and 4 more].
- Coenzyme A is consumed under control of ACAT1, ACAT2, DHTKD1, DLD, DLST.
- Each of acetoacetyl-CoA, acetyl-CoA is consumed under control of ACAT1, ACAT2.
- Each of water, crotonoyl-CoA is consumed under control of ECHS1.
- (R)-3-hydroxybutanoyl-CoA is consumed under control of ECHS1, HADH, HSD17B10.
- glutaryl-CoA is consumed under control of GCDH.
- 2-oxoadipic acid is consumed under control of AADAT, DHTKD1, DLD, DLST.
- NAD(+) is consumed under control of HADH, HSD17B10.
- Each of L-glutamic acid, 2-aminoadipic acid is consumed under control of AADAT.
- L-saccharopine is consumed under control of AASS [PMID 6434529, 10775527].
- allysine is consumed under control of ALDH7A1 [PMID 21185811].
- L-lysine is consumed under control of AASS.
- L-pipecolic acid is consumed under control of PIPOX [PMID 10772957].
- 2-oxoglutaric acid is consumed under control of AADAT, AASS.
- Coenzyme A is used to produce acetyl-CoA, glutaryl-CoA.
- acetoacetyl-CoA is used to produce acetyl-CoA.
- acetyl-CoA is used to produce Coenzyme A, acetoacetyl-CoA.
- Each of water, crotonoyl-CoA is used to produce (R)-3-hydroxybutanoyl-CoA.
- (R)-3-hydroxybutanoyl-CoA is used to produce NADH, acetoacetyl-CoA, crotonoyl-CoA, hydron, water.
- glutaryl-CoA is used to produce crotonoyl-CoA.
- 2-oxoadipic acid is used to produce 2-aminoadipic acid, 2-oxoglutaric acid, glutaryl-CoA.
- NAD(+) is used to produce NADH, acetoacetyl-CoA, hydron.
- L-glutamic acid is used to produce 2-aminoadipic acid, 2-oxoglutaric acid.
- L-saccharopine is used to produce L-glutamic acid, allysine.
- allysine is used to produce 1-piperideine-6-carboxylic acid, 2-aminoadipic acid.
- L-lysine is used to produce L-saccharopine.
- L-pipecolic acid is used to produce hydrogen peroxide [PMID 10772957]; 1-piperideine-6-carboxylic acid.
- 2-oxoglutaric acid is used to produce 2-oxoadipic acid, L-glutamic acid, L-saccharopine.
- 2-aminoadipic acid is used to produce 2-oxoadipic acid, L-glutamic acid.
- 1-piperideine-6-carboxylic acid is used to produce allysine.
- AADAT controls production of 2-aminoadipic acid, 2-oxoadipic acid, 2-oxoglutaric acid, L-glutamic acid.
- AASS controls production of L-glutamic acid, allysine; L-saccharopine [PMID 6434529, 10775527].
- Each of ACAT1, ACAT2 controls production of Coenzyme A, acetoacetyl-CoA, acetyl-CoA.
- ALDH7A1 controls production of 2-aminoadipic acid.
- Each of DHTKD1, DLD, DLST controls production of glutaryl-CoA.
- ECHS1 controls production of (R)-3-hydroxybutanoyl-CoA, crotonoyl-CoA, water.
- GCDH controls production of crotonoyl-CoA.
- Each of HADH, HSD17B10 controls production of NADH, acetoacetyl-CoA, hydron.
- PIPOX controls production of hydrogen peroxide [PMID 10642506, 10772957, 24043460]; 1-piperideine-6-carboxylic acid [PMID 10772957].
- Coenzyme A reacts with 2-oxoadipic acid, acetoacetyl-CoA.
- water reacts with crotonoyl-CoA.
- (R)-3-hydroxybutanoyl-CoA reacts with NAD(+).
- 2-oxoadipic acid reacts with L-glutamic acid.
- L-lysine reacts with 2-oxoglutaric acid.
- 2-oxoglutaric acid reacts with 2-aminoadipic acid.
- Each of SLC25A2, SLC7A2 controls transport of the chemical L-lysine.
- Found in complexes with one another: DHTKD1, DLD, DLST [PMID 29211711].

Genes (15): AADAT, AASS, ACAT1, ACAT2, ALDH7A1, DHTKD1, DLD, DLST, ECHS1, GCDH, HADH, HSD17B10, PIPOX, SLC25A2, SLC7A2
Small molecules (20): (R)-3-hydroxybutanoyl-CoA; 1-piperideine-6-carboxylic acid; 2-aminoadipic acid; 2-oxoadipic acid; 2-oxoglutaric acid; Coenzyme A; L-glutamic acid; L-lysine; L-pipecolic acid; L-saccharopine; NAD(+); NADH; acetoacetyl-CoA; acetyl-CoA; allysine; crotonoyl-CoA; glutaryl-CoA; hydrogen peroxide; hydron; water

Pathway: Pyridoxine Dependency with Seizures